# Phospholipid olefinic fatty acid
KEGG compound C01229

[Properties]
- Formula: C14H22O8PR3

[Reactions]
- S-Adenosyl-L-methionine + Phospholipid olefinic fatty acid <=> S-Adenosyl-L-homocysteine + Phospholipid methylene fatty acid (R03410, EC 2.1.1.16)
- S-Adenosyl-L-methionine + Phospholipid olefinic fatty acid <=> S-Adenosyl-L-homocysteine + Phospholipid cyclopropane fatty acid (R03411, EC 2.1.1.79)

[Comment]
- Generic compound in reaction hierarchy

[Cross-references]
- PubChem: 4451
